Zmym2 (MGI:MGI:1923257)
GO-CAM causal activity model. Organism: Mus musculus.

Annotated activities:
- Zmym2 has protein binding; input Smad2 [PMID 14651998]